Pathway figure: Metabolic or disease regulation by LEAP-2 antagonism of GHSR1a in human organs
Paper: Peptide with Dual Roles in Immune and Metabolic Regulation: Liver-Expressed Antimicrobial Peptide-2 (LEAP-2). Yitong Li, et al. Molecules. 2025 Jan;30(2). PMC11767564, F2
Text mining of the figure suggests these Homo sapiens genes: LEAP2, CCL2, AGRP, NPY, MTOR, SMAD3, TIMP1, COL1A1, MRAP2, GCK

Caption: Schematic representation of metabolic or disease regulation by LEAP-2 antagonism of GHSR1a in human organs. Mechanism of antagonism between ghrelin and LEAP-2: ghrelin inhibits the expression of SREBP1 through AMPK phosphorylation, thus decreasing LEAP-2 expression. In the hypothalamus, LEAP-2 inhibits the cAMP-PKA pathway on NPY/AgRP neurons and phosphorylates AMPK and ACC on NPY neurons, respectively, which reduces food intake and suppresses appetite, resulting in decreased GH secretion. In the heart, LEAP-2 upregulates the levels of pro-inflammatory cytokines as well as M1 macrophage markers by promoting M1 macrophage polarization, while inhibiting M2 macrophage polarization and downregulating its markers, and knockdown of LEAP-2 contributes to the treatment of obesity-induced myocardial injury. In the liver, hepatic fibrosis due to bariatric surgery is upregulated by LEAP-2 through the PI3K/AKT/mTOR signaling pathway, ultimately leading to the expression of pro-fibrotic factors. In pancreatic islets, LEAP-2 enhances GSIS by upregulating insulin-secretion-related genes through the GHSR1a-PPARγ signaling pathway. Simultaneously, LEAP-2 reverses the insulin inhibitory effect caused by ghrelin via GHSR1a and Mrap2 receptors. LEAP-2, liver-expressed antimicrobial peptide-2; GHS-R1a, growth hormone secretagogue receptor 1a; cAMP, cyclic adenosine monophosphate; PKA, protein kinase A; AGRP, Agouti-related protein; NPY, neuropeptide Y; AMPK, Adenosine 5′-monophosphate (AMP)-activated protein kinase; ACC, Acetyl CoA carboxylase; TNF-α, tumor necrosis factor-α; IL-1β, interleukin-1β; IFN-γ, Interferon-γ; CCL2, chemokine (C-C motif) ligand 2; iNOS, inducible nitric oxide sythase; CD206, Mannose receptor; ARG1, Arginase 1; PPARγ, peroxisome proliferator-activated receptor; Gck, glucokinase; Sur1, Sulfonylurea receptor; MRAP2, Melanocortin 2 Receptor Accessory Protein 2; Sstr, Somatostatin receptor; PI3K, Phosphoinositide 3-kinase; Akt, protein kinase B; mTOR, mammalian target of rapamycin; TGF-β1, transforming growth factor-β1; SMAD3, SMAD family member 3; α-SMA, Alpha Smooth Muscle Actin; TIMP1, AMP-activated protein kinase; COL1α1, Collagen type I α1; SREBP1, Sterol regulatory element-binding protein 1. Black arrows represent activation, green arrows represent upregulation and red arrows represent downregulation
